# H7BWZ4
Organism: Mus musculus

Receptors in cell-cell communication lists:
1. A0A0N4SUJ4: listed by OmniPath ligrecextra; PMID 24223577, 29721382, 14990792, 36028489, 26147876, 12858173
2. G3UZI0: listed by OmniPath ligrecextra; PMID 24223577, 29721382, 14990792, 36028489, 26147876, 12858173
3. Klrb1 (Killer cell lectin-like receptor subfamily B member 1): listed by OmniPath ligrecextra; PMID 24223577, 29721382, 14990792, 36028489, 26147876, 12858173
4. Klrb1b (Killer cell lectin-like receptor subfamily B member 1B allele A): listed by OmniPath ligrecextra; PMID 24223577, 29721382, 14990792, 36028489, 26147876, 12858173
5. Klrb1f (Killer cell lectin-like receptor subfamily B member 1F): listed by OmniPath ligrecextra; PMID 24223577, 29721382, 14990792, 36028489, 26147876, 12858173